Organism: Rhodobacter capsulatus (Rhodopseudomonas capsulata)

Member: Beta-ketoacyl-[acyl-carrier-protein] synthase III, gene fabH, UniProt P30790, EC 2.3.1.180
  malonyl-[ACP] + acetyl-CoA + H(+) = 3-oxobutanoyl-[ACP] + CO2 + CoA [RHEA:12080]
  Location: Cytoplasm
  Evidence for the pathway: by sequence model

Pathway: fatty acid biosynthesis (lipid metabolism) in Rhodobacter capsulatus (Rhodopseudomonas capsulata).
